Pathway: lipopolysaccharide metabolism
Organism: Escherichia coli (strain UTI89 / UPEC)

Class: Bacterial outer membrane biogenesis

Member: Lipopolysaccharide core heptose(II)-phosphate phosphatase, gene ais (UTI89_C2534), UniProt Q1R9G3, EC 3.1.3.-
  Location: Periplasm
  Function: Catalyzes the dephosphorylation of heptose(II) of the outer membrane lipopolysaccharide core.
  Evidence for the pathway: by sequence model
